PDZK1-PTGIR complex
Homo sapiens, CORUM

Synonyms: PDZK1-hIP complex
Functions: G protein-coupled receptor signaling pathway; prostacyclin receptor activity
Drugs: The selective prostacyclin receptor (IP) agonist cicaprost was used to investigate the possible influence of agonist activation of the human IP (hIP) on its interaction with PDZK1. In the absence of agonist, PDZK1 showed a strong constitutive interaction with the hIP. In response to cicaprost stimulation, the interaction of PDZK1 with the hIP was dynamically regulated in a time-dependent manner, for example, being significantly diminished at 10 min while returning to basal levels at 30–60 min and decreasing again at 2–4 h postagonist stimulation (PMID: 21653824).
Cell line: HEK.hIP cells
Purification: coimmunoprecipitation
Reference: PMID 21653824

Subunits (2):
- PDZK1 (PDZ domain containing 1): Na(+)/H(+) exchange regulatory cofactor NHE-RF3
- PTGIR (prostaglandin I2 receptor): Prostacyclin receptor
